Organism: Homo sapiens

Regulation collected from pathway and interaction resources:
GSK3B (Glycogen synthase kinase-3 beta) inhibits [this gene product] [PhosphoSite, SIGNOR, iPTMnet; PMID 23623971]
Signalling regulators without a cited paper, each activates [this gene product]: PPRC1 [Wang]
Signalling regulators without a cited paper, each acts on [this gene product]: PRKACA, PRKX, PRKY [PhosphoSite, phosphoELM]
AR (Androgen receptor) regulates transcription of [this gene product] [HTRIdb; PMID 20610535]
E2F4 (Transcription factor E2F4) induces transcription of [this gene product] [DoRothEA-A, HTRIdb, PAZAR, RegNetwork, TRED, DoRothEA confidence A; PMID 17531812]
Phosphorylation at Ser379 by GSK3B [PhosphoSite, SIGNOR; PMID 23623971]
Phosphorylation at Ser599 by PRKACA [PhosphoSite, phosphoELM]; PRKX [PhosphoSite, phosphoELM]; PRKY [PhosphoSite, phosphoELM]
Binding partners, no direction known: ATF4 [HPRD, SPIKE; PMID 11025215, 16189514]; JUNB [HPRD, SPIKE; PMID 9872330, 16189514]; KEAP1 [HINT, IntAct, Lit-BM-17; PMID 21262351, 35044719, 21988832, 16687406, 24127568]; MAFF [HINT, HPRD, Lit-BM-17; PMID 33961781, 8932385, 23661758, 26186194]; MAFG [HINT, HPRD, IntAct, Lit-BM-17, SPIKE; PMID 20102225, 37398436, 8932385, 9150357, 9421508, 23661758, 16189514]

Intercellular roles and location: intracellular, transmembrane

Target: NFE2L1
Identifier: Q14494
Protein name: Endoplasmic reticulum membrane sensor NFE2L1